# Muramic acid
KEGG compound C06470
Also called: 3-O-alpha-Carboxyethyl-D-glucosamine; 2-Amino-3-O-[(R)-1-carboxyethyl]-2-deoxy-D-glucopyranose

[Properties]
  Formula: C9H17NO7
  Exact mass: 251.1005
  Mol weight: 251.23

[Classification]
  Compounds with biological roles > Carbohydrates > Monosaccharides > Amino sugars

[Cross-references]
  CAS: 1114-41-6
  PubChem: 8702
  PDB-CCD: 1S4[PDBj] MUR[PDBj]
  NIKKAJI: J15.184J
